Reaction: ATP + Creatine <-> ADP + Phosphocreatine (SABIO-RK)

Gallus gallus: creatine kinase (EC 2.7.3.2).
  ADP + Phosphocreatine => ATP + Creatine; recombinant; pH 7, 25 °C; Km(Phosphocreatine) 0.00141 ± 7e-05 M, concentration(Phosphocreatine) 0.0002 to 0.03 M, concentration(ADP) 0.004 M, Vmax 0.00105 ± 2.167e-05 mol s^-1 g^-1
  ADP + Phosphocreatine => ATP + Creatine; pH 7, 25 °C; concentration(ADP) 0.004 M, concentration(Phosphocreatine) 0.0005 to 0.03 M, concentration(Mg2+) 0.005 M, Vmax 0.00158 ± 7.167e-05 mol s^-1 g^-1, Km(Phosphocreatine) 0.00161 ± 7e-05 M
  Phosphocreatine + ADP => Creatine + ATP; pH 7, 25 °C; concentration(Phosphocreatine) 0.0005 to 0.03 M, Vmax 0.0008 ± 5e-05 mol s^-1 g^-1, Km(Phosphocreatine) 0.0364 ± 0.0023 M, concentration(Mg2+) 0.005 M, concentration(ADP) 0.004 M
  Creatine + ATP => ADP + Phosphocreatine; pH 8, 25 °C; Kd(Creatine) 0.0201 ± 0.0083 M, Km(ATP) 0.00196 ± 0.00031 M, concentration(ATP) 0.0012 to 0.008 M, Km(Creatine) 0.0573 ± 0.0075 M, Vmax 9.483e-05 ± 6.833e-06 mol s^-1 g^-1, Kd(ATP) 0.00069 ± 3e-05 M, concentration(Creatine) 0.035 to 0.1 M
  ADP + Phosphocreatine => ATP + Creatine; recombinant; pH 7, 25 °C; concentration(Phosphocreatine) 0.0002 to 0.03 M, Vmax 0.00148 ± 3.667e-05 mol s^-1 g^-1, Km(Phosphocreatine) 0.0013 ± 0.00016 M, concentration(ADP) 0.001 M
Gallus gallus: creatine kinase (EC 2.7.3.2), CKMT2 (P11009). Source: Expression of active octameric chicken cardiac mitochondrial creatine kinase in Escherichia coli (PMID 1471992).
  ADP + Phosphocreatine => ATP + Creatine; tissue heart; pH 7, 25 °C; concentration(Phosphocreatine) 0.0002 to 0.03 M, concentration(ADP) 0.004 M, Km(Phosphocreatine) 0.00141 ± 4e-05 M, Vmax 0.00111 ± 1.167e-05 mol s^-1 g^-1
Gallus gallus: creatine kinase (EC 2.7.3.2), CKMT2 (P11009). Source: Creatine kinase: the reactive cysteine is required for synergism but is nonessential for catalysis (PMID 8334132).
  Phosphocreatine + ADP => ATP + Creatine; recombinant; pH 7, 25 °C; concentration(Phosphocreatine) 0.0002 to 0.03 M, concentration(ADP) 0.004 M, Km(Phosphocreatine) 0.00121 ± 5e-05 M, Vmax 0.001305 ± 1.833e-05 mol s^-1 g^-1
  Phosphocreatine + ADP => ATP + Creatine; recombinant; pH 7, 25 °C; concentration(Phosphocreatine) 0.0002 to 0.03 M, concentration(ADP) 0.004 M, Km(Phosphocreatine) 0.00068 ± 2e-05 M, Vmax 0.00164 ± 1.833e-05 mol s^-1 g^-1
  ADP + Phosphocreatine => ATP + Creatine
  Phosphocreatine + ADP => ATP + Creatine
  Phosphocreatine + ADP => Creatine + ATP
  ADP + Phosphocreatine => Creatine + ATP
  ADP + Phosphocreatine => Creatine + ATP; recombinant; pH 5.5, 25 °C; concentration(ADP) 0.001 M, Km(Phosphocreatine) 0.00061 ± 6e-05 M, Vmax 0.001303 ± 3.667e-05 mol s^-1 g^-1, concentration(Phosphocreatine) 0.0002 to 0.03 M
  Phosphocreatine + ADP => ATP + Creatine; recombinant; pH 6, 25 °C; Km(Phosphocreatine) 0.0007 ± 5e-05 M, concentration(Phosphocreatine) 0.0002 to 0.03 M, concentration(ADP) 0.001 M, Vmax 0.001812 ± 1.667e-05 mol s^-1 g^-1
  Creatine + ATP => Phosphocreatine + ADP; recombinant; pH 8, 25 °C; Kd(Creatine) 0.0196 ± 0.0016 M, Kd(ATP) 0.0007 ± 4e-05 M, Km(Creatine) 0.0089 ± 0.0003 M, concentration(Creatine) 0.007 to 0.045 M, Vmax 0.001012 ± 1e-05 mol s^-1 g^-1, Km(ATP) 0.00032 ± 2e-05 M, concentration(ATP) 0.000155 to 0.0086 M
  ATP + Creatine => ADP + Phosphocreatine
  Creatine + ATP => ADP + Phosphocreatine
  ADP + Phosphocreatine => Creatine + ATP; rate law Competitive substrate inhibition; recombinant; pH 7, 25 °C; concentration(ADP) 5e-05 to 0.006 M, Vmax 0.001485 ± 1e-05 mol s^-1 g^-1, Ki(ADP) 0.00196 ± 7e-05 M, Km(Phosphocreatine) 0.00129 ± 4e-05 M
Homo sapiens: creatine kinase (EC 2.7.3.2).
  ADP + Phosphocreatine => Creatine + ATP; rate law Michaelis-Menten; pH 6.7, 30 °C; Km(Phosphocreatine) 0.00117 M, concentration(Phosphocreatine) 0.0002 to 0.005 M, concentration(ADP) 0.002 M
  ADP + Phosphocreatine => Creatine + ATP; rate law Michaelis-Menten; pH 6.7, 30 °C; concentration(Phosphocreatine) 0.03 M, concentration(ADP) 2.5e-05 to 0.0005 M, Km(ADP) 9.9e-05 M
  Creatine + ATP => Phosphocreatine + ADP; rate law Rapid equilibrium random Bi Bi; recombinant; pH 9, 30 °C; Km(Creatine) 0.015 ± 0.001 M, Kd(ATP) 0.001 ± 0.0001 M, Kd(Creatine) 0.08 ± 0.015 M, kcat 160.5 ± 3.583 s^-1, Km(ATP) 0.0002 ± 3e-05 M
Homo sapiens: creatine kinase (EC 2.7.3.2), CKM (P06732). Source: Exploring the Role of the Active Site Cysteine in Human Muscle Creatine Kinase (PMID 16981706).
  ATP + Creatine => ADP + Phosphocreatine; tissue muscle
  Creatine + ATP => Phosphocreatine + ADP; tissue muscle
  Creatine + ATP => ADP + Phosphocreatine; tissue muscle
  ADP + Phosphocreatine => ATP + Creatine; tissue muscle; rate law Rapid equilibrium random Bi Bi; recombinant; pH 7, 30 °C; Kd(ADP) 8.4e-05 ± 1.2e-05 M, kcat 467.3 ± 16.5 s^-1, Km(ADP) 3.1e-05 ± 5e-06 M, Km(Phosphocreatine) 0.0013 ± 0.0001 M, Kd(Phosphocreatine) 0.0036 ± 0.0001 M
  Phosphocreatine + ADP => Creatine + ATP; tissue muscle
  ADP + Phosphocreatine => Creatine + ATP; tissue muscle
  ADP + Phosphocreatine => ATP + Creatine; tissue muscle
Homo sapiens: creatine kinase (EC 2.7.3.2), CKB (P12277), CKM (P06732), CKM (P06732), CKB (P12277). Source: Creatine kinase in serum: 1. Determination of optimum reaction conditions (PMID 4240).
  ADP + Phosphocreatine => Creatine + ATP; rate law Michaelis-Menten; pH 6.7, 25 °C; Km(ADP) 9.3e-05 M, concentration(Phosphocreatine) 0.03 M, concentration(ADP) 2.5e-05 to 0.0005 M
Homo sapiens: creatine kinase (EC 2.7.3.2), CKB (P12277), CKM (P06732), CKB (P12277), CKM (P06732). Source: Creatine kinase in serum: 1. Determination of optimum reaction conditions (PMID 4240).
  ADP + Phosphocreatine => Creatine + ATP; rate law Michaelis-Menten; pH 6.7, 25 °C; concentration(ADP) 0.002 M, Km(Phosphocreatine) 0.00108 M, concentration(Phosphocreatine) 0.0002 to 0.005 M
Oryctolagus cuniculus: creatine kinase (EC 2.7.3.2).
  ATP + Creatine => Phosphocreatine + ADP; rate law Michaelis-Menten; pH 8, 22 °C; concentration(ATP) 0 to 0.0052 M, Km(ATP) 0.00052 M
  ATP + Creatine => Phosphocreatine + ADP; rate law Michaelis-Menten; pH 8, 22 °C; concentration(ATP) 0 to 0.042 M, Km(ATP) 0.0042 M
Oryctolagus cuniculus: creatine kinase (EC 2.7.3.2), CKM (P00563). Source: Creatine kinase: a role for arginine-95 in creatine binding and active site organization (PMID 11295435).
  Creatine + ATP => ADP + Phosphocreatine; tissue muscle; rate law Random Bi Bi; recombinant; pH 9, 30 °C; Km(Creatine) 0.0075 ± 0.0015 M, Kd(ATP) 0.0009 ± 8e-05 M, concentration(ATP) 0.0004 to 0.005 M, Kd(Creatine) 0.0083 ± 0.0009 M, Km(ATP) 0.00081 ± 0.00017 M, concentration(Creatine) 0.01 to 0.1 M, kcat 104 ± 3.8 s^-1
  ATP + Creatine => Phosphocreatine + ADP; tissue muscle
  Creatine + ATP => ADP + Phosphocreatine; tissue muscle
Oryctolagus cuniculus: creatine kinase (EC 2.7.3.2), CKM (P00563). Source: Determination of the Affinity of Each Component of a Composite Quaternary Transition-State Analogue Complex of Creatine Kinase (PMID 12033932).
  ATP + Creatine => Phosphocreatine + ADP; tissue muscle
  Creatine + ATP => Phosphocreatine + ADP; tissue muscle
  ATP + Creatine => ADP + Phosphocreatine; tissue muscle
  Creatine + ATP => ADP + Phosphocreatine; tissue muscle
Oryctolagus cuniculus: creatine kinase (EC 2.7.3.2), CKM (P00563). Source: Asparagine 285 plays a key role in transition state stabilization in rabbit muscle creatine kinase (PMID 12592023).
  Creatine + ATP => ADP + Phosphocreatine; tissue muscle
  Creatine + ATP => Phosphocreatine + ADP; tissue muscle
  ATP + Creatine => ADP + Phosphocreatine; tissue muscle
  ATP + Creatine => Phosphocreatine + ADP; tissue muscle
  values for mutant N285Q, pH 9.0, 30.0 °C: Km(Creatine) 0.083 M, Km(ATP) 0.0055 M, kcat(Creatine) 0.08 s^-1, kcat(ATP) 0.08 s^-1
  values for mutant N285A, pH 9.0, 30.0 °C: Km(Creatine) 0.068 M, kcat(Creatine) 0.064 s^-1
  values for mutant N285D, pH 9.0, 30.0 °C: Km(Creatine) 0.0112 M, Km(ATP) 0.00087 M, kcat(Creatine) 0.021 s^-1, kcat(ATP) 0.021 s^-1